CCNK (Homo sapiens): relations recorded in Comparative Toxicogenomics Database
Gene-to-gene relations here were derived automatically, often by joining two papers through a shared chemical. They need not mean that one gene acts on the other.

CCNK is affected by 4,4'-sulfonyldiphenol [PMID 31601247]; 4-hydroxynon-2-enal [PMID 12419474]; CGP 52608 [PMID 28238834]; Copper [PMID 24690739]; Delta(9)-tetrahydrocannabinol [PMID 18163980]; FR900359 [PMID 37730182]; NS-398 [PMID 11494140]; aflatoxin B1 [PMID 22100608, 27153756]; aristolochic acid A [PMID 33212167]; benzo[a]pyrene [PMID 27901495]; butanal [PMID 26079696]; cadmium atom [PMID 35301059]; caffeine [PMID 35688186]; cisplatin [PMID 25450742, 27392435]; copper(II) oxide [PMID 22077320]; copper(II) sulfate [PMID 19549813]; coumarin [PMID 35688186]; cyclosporin A [PMID 25562108]; dicrotophos [PMID 28302478]; diethyl maleate [PMID 11875189]; disulfiram [PMID 24690739]; ethyl methanesulfonate [PMID 23649840]; formaldehyde [PMID 23649840]; geldanamycin [PMID 26705709]; methyl methanesulfonate [PMID 23649840].
CCNK is affected by nickel subsulfide [PMID 12760830]; sodium dichromate [PMID 12760830]; tert-butyl hydroperoxide [PMID 12419474]; valproic acid [PMID 29154799]; vorinostat [PMID 27188386].
CCNK is in a complex with RORA.